A compound

## Properties
- Formula: C13H10N2O2
- Exact mass: 226.0742
- Mol weight: 226.23

## Reactions
- (1R,10aS)-1,4,10,10a-Tetrahydrophenazine-1-carboxylate + Oxygen <=> this compound + Hydrogen peroxide (R11491, EC 1.10.3.16)
- this compound <=> 5,10-Dihydrophenazine-1-carboxylate (R11576)

## Pathways
- Phenazine biosynthesis (map00405)
- Metabolic pathways (map01100)
- Biosynthesis of secondary metabolites (map01110)

## Modules
- Pyocyanine biosynthesis, chorismate => pyocyanine (M00835)

This compound is (10aS)-10,10a-Dihydrophenazine-1-carboxylate.
KEGG compound C21412

## Cross-references
- PubChem: 328082955
